Organisms with evidence: Acinetobacter calcoaceticus, Acinetobacter baumannii ATCC 19606 = CIP 70.34 = JCM 6841, Escherichia coli str. K-12 substr. MG1655, Escherichia coli str. K-12 substr. DH10B, Ascaris suum, Saccharomyces cerevisiae, Lacticaseibacillus casei
Source: MetaCyc

Reaction steps:
1. L-carnitine + oxygen + NAD(P)H + H+ => L-malic semialdehyde + trimethylamine + NAD(P)+ + H2O (EC 1.14.13.239)
   enzyme: carnitine monooxygenase [Acinetobacter calcoaceticus], encoded by yeaW (BDGL_000119) + yeaX (BDGL_000121); cofactors: NAD+; activated by Co2+ (allosteric), Fe3+ (allosteric), Fe2+ (allosteric), Mn2+ (allosteric)
   enzyme: carnitine monooxygenase, gene not recorded (protein carnitine monooxygenase β subunit + carnitine monooxygenase α subunit)
   enzyme: carnitine monooxygenase [Acinetobacter baumannii ATCC 19606 = CIP 70.34 = JCM 6841], encoded by cntB (F911_03117) + cntA (F911_03119); cofactors: a [2Fe-2S] iron-sulfur cluster, a Rieske [2Fe-2S] iron-sulfur cluster, FAD
   enzyme: carnitine monooxygenase [Escherichia coli], encoded by yeaW (b1802) + yeaX (b1803); located in cytosol
   enzyme: carnitine monooxygenase [Escherichia coli str. K-12 substr. DH10B], encoded by yeaW, yeaX
2. L-malic semialdehyde + NADP+ + H2O => (S)-malate + NADPH + 2 H+ (EC 1.2.1.4)
   no enzyme is linked to this step in the database
3. (S)-malate + NAD+ => pyruvate + CO2 + NADH (EC 1.1.1.38)
   enzyme: malic enzyme (NAD), gene not recorded; cofactors: Mn2+; activated by acetyl-CoA, coenzyme A
   enzyme: NAD+-dependent malate dehydrogenase [Ascaris suum], encoded by M81055 (P27443); cofactors: Mn2+, Mg2+; activated by fumarate, oxalate; inhibited by Cd2+, diethylpyrocarbonate, diacetyl, 4,4'-dithiodipyridine, N-ethylmaleimide, 5,5'-dithio-bis-2-nitrobenzoate, oxalate
   enzyme: malate dehydrogenase, NAD-requiring [Escherichia coli], encoded by maeA (b1479); cofactors: Mn2+; activated by L-aspartate (allosteric); inhibited by coenzyme A (allosteric), NAD+ (uncompetitive), ATP, (S)-malate (uncompetitive), oxaloacetate, acetyl-CoA (allosteric); located in cytosol
   enzyme: malic enzyme (NAD), gene not recorded
   enzyme: malate dehydrogenase [Saccharomyces cerevisiae], encoded by MAE1 (YKL029C)
   enzyme: malate dehydrogenase (oxaloacetate-decarboxylating) [Lactobacillus casei], encoded by maeE

Genes (8): yeaW, yeaX, cntB, cntA, M81055, maeA, MAE1, maeE

Pathway name: L-carnitine degradation II

Identifier: PWY-3641
Pathway class: L-Carnitine Degradation
Linked pathways: pyruvate -> pyruvate decarboxylation to acetyl CoA I
Expected taxonomic range: Pseudomonadota
Key reactions: carnitine monooxygenase
